Organism: Homo sapiens
Source: ICELLNET, functional category of intercellular communication
Parent category: ligand

Members (69):
1. ANGPT1, ANGPT2, ANGPTL3, ANPEP, CADM1, CADM3, CALR, CCL5, CCN1, CD209, CD34, CD40LG, CEACAM6, CHL1, CLEC4M, CNTN1, CSPG4, CXCL8, DSC1, DSC2, DSC3, DSCAML1, EDIL3, ESAM, FGF1, FGF2, FLRT2, GP1BA, HGF, HP, ICAM1, ICAM2, ICAM3, ICAM4, ICAM5, IL1RAP, IL1RAPL1, IL1RAPL2, IL32, ITGA5, ITGB5, JAM2, JAM3, L1CAM, LRFN1, LRFN2, LRFN3, LRFN4, LRFN5, MDK
2. NID1, PECAM1, PLAUR, PLG, PODXL2, PSG7, PSG9, PTPRM, RSPO3, SCD5, SEMA7A, SPON2, SPP1, THY1, TNC, TSPAN1, UNC5D, VCAM1, VTN

Category: cell adhesion